RHEA:36819: (11Z,14Z,17Z,20Z,23Z)-hexacosapentaenoyl-CoA + malonyl-CoA + H(+) = 3-oxo-(13Z,16Z,19Z,22Z,25Z)-octacosapentaenoyl-CoA + CO2 + CoA

Participants:
- (11Z,14Z,17Z,20Z,23Z)-hexacosapentaenoyl-CoA [(11Z,14Z,17Z,20Z,23Z)-hexacosapentaenoyl-CoA(4−)]: CHEBI:74229; formula C47H72N7O17P3S, charge -4; SMILES CC/C=C\C/C=C\C/C=C\C/C=C\C/C=C\CCCCCCCCCC(=O)SCCNC(=O)CCNC(=O)[C@H](O)C(C)(C)COP(=O)([O-])OP(=O)([O-])OC[C@H]1O[C@@H](n2cnc3c(N)ncnc32)[C@H](O)[C@@H]1OP(=O)([O-])[O-]
- malonyl-CoA [malonyl-CoA(5−)]: CHEBI:57384; formula C24H33N7O19P3S, charge -5; SMILES CC(C)(COP(=O)([O-])OP(=O)([O-])OC[C@H]1O[C@@H](n2cnc3c(N)ncnc32)[C@H](O)[C@@H]1OP(=O)([O-])[O-])[C@@H](O)C(=O)NCCC(=O)NCCSC(=O)CC(=O)[O-]
- H(+) [hydron]: CHEBI:15378; formula H, charge 1; SMILES [H+]
- 3-oxo-(13Z,16Z,19Z,22Z,25Z)-octacosapentaenoyl-CoA [(13Z,16Z,19Z,22Z,25Z)-3-oxooctacosapentaenoyl-CoA(4−)]: CHEBI:74230; formula C49H74N7O18P3S, charge -4; SMILES CC/C=C\C/C=C\C/C=C\C/C=C\C/C=C\CCCCCCCCCC(=O)CC(=O)SCCNC(=O)CCNC(=O)[C@H](O)C(C)(C)COP(=O)([O-])OP(=O)([O-])OC[C@H]1O[C@@H](n2cnc3c(N)ncnc32)[C@H](O)[C@@H]1OP(=O)([O-])[O-]
- CO2 [carbon dioxide]: CHEBI:16526; formula CO2, charge 0; SMILES O=C=O
- CoA [coenzyme A(4−)]: CHEBI:57287; formula C21H32N7O16P3S, charge -4; SMILES CC(C)(COP(=O)([O-])OP(=O)([O-])OC[C@H]1O[C@@H](n2cnc3c(N)ncnc32)[C@H](O)[C@@H]1OP(=O)([O-])[O-])[C@@H](O)C(=O)NCCC(=O)NCCS
Reaction SMILES (left to right): CC/C=C\C/C=C\C/C=C\C/C=C\C/C=C\CCCCCCCCCC(=O)SCCNC(=O)CCNC(=O)[C@H](O)C(C)(C)COP(=O)([O-])OP(=O)([O-])OC[C@H]1O[C@@H](N2C=NC3=C2N=CN=C3N)[C@H](O)[C@@H]1OP(=O)([O-])[O-].CC(C)(COP(=O)([O-])OP(=O)([O-])OC[C@H]1O[C@@H](N2C=NC3=C2N=CN=C3N)[C@H](O)[C@@H]1OP(=O)([O-])[O-])[C@@H](O)C(=O)NCCC(=O)NCCSC(=O)CC(=O)[O-].[H+]>>CC/C=C\C/C=C\C/C=C\C/C=C\C/C=C\CCCCCCCCCC(=O)CC(=O)SCCNC(=O)CCNC(=O)[C@H](O)C(C)(C)COP(=O)([O-])OP(=O)([O-])OC[C@H]1O[C@@H](N2C=NC3=C2N=CN=C3N)[C@H](O)[C@@H]1OP(=O)([O-])[O-].O=C=O.CC(C)(COP(=O)([O-])OP(=O)([O-])OC[C@H]1O[C@@H](N2C=NC3=C2N=CN=C3N)[C@H](O)[C@@H]1OP(=O)([O-])[O-])[C@@H](O)C(=O)NCCC(=O)NCCS
Status: approved, chemically balanced.
Gene Ontology function: GO:0009922 fatty acid elongase activity
Specific form of: a very-long-chain acyl-CoA + malonyl-CoA + H(+) = a very-long-chain 3-oxoacyl-CoA + CO2 + CoA (RHEA:32727)

Enzymes curated in Swiss-Prot (4 proteins, 4 organisms):
- Homo sapiens (Human): ELOVL4, Very long chain fatty acid elongase 4 (Q9GZR5; physiological direction left-to-right; by similarity)
- Macaca fascicularis (Crab-eating macaque) (Cynomolgus monkey): ELOVL4, Very long chain fatty acid elongase 4 (Q95K73; physiological direction left-to-right; by similarity)
- Macaca mulatta (Rhesus macaque): ELOVL4, Very long chain fatty acid elongase 4 (Q3S8M4; physiological direction left-to-right; by similarity)
- Mus musculus (Mouse): Elovl4, Very long chain fatty acid elongase 4 (Q9EQC4; physiological direction left-to-right; curator inference; PMID:18728184)

Literature: PMID:18728184
